Curated chemical-gene interactions, Comparative Toxicogenomics Database
Organism: Rattus norvegicus

Effects on cell and tissue processes:
- the compound inhibits the reaction [Triiodothyronine results in increased positive regulation of DNA-binding transcription factor activity], in Pituitary Gland, Cell Line, Tumor (PMID 28973306)

Compound: butachlor (MeSH C054409)
